Pathway: L-lysine biosynthesis via DAP pathway
Organism: Bifidobacterium animalis subsp. lactis (strain AD011)

Class: Amino-acid biosynthesis

Sub-pathway: (S)-tetrahydrodipicolinate from L-aspartate
Step 3 of 4: 4-hydroxy-tetrahydrodipicolinate synthase, gene dapA (BLA_0534), UniProt B8DWI2, EC 4.3.3.7
  L-aspartate 4-semialdehyde + pyruvate = (2S,4S)-4-hydroxy-2,3,4,5-tetrahydrodipicolinate + H2O + H(+) [RHEA:34171]
  Location: Cytoplasm
  Function: Catalyzes the condensation of (S)-aspartate-beta-semialdehyde [(S)-ASA] and pyruvate to 4-hydroxy-tetrahydrodipicolinate (HTPA).
  Evidence for the pathway: by sequence model
Step 4 of 4: 4-hydroxy-tetrahydrodipicolinate reductase, gene dapB (BLA_0535), UniProt B8DWI3, EC 1.17.1.8
  (S)-2,3,4,5-tetrahydrodipicolinate + NAD(+) + H2O = (2S,4S)-4-hydroxy-2,3,4,5-tetrahydrodipicolinate + NADH + H(+) [RHEA:35323]
  (S)-2,3,4,5-tetrahydrodipicolinate + NADP(+) + H2O = (2S,4S)-4-hydroxy-2,3,4,5-tetrahydrodipicolinate + NADPH + H(+) [RHEA:35331]
  Location: Cytoplasm
  Evidence for the pathway: by sequence model
